MNXR114981: hydrogen cyanide synthase

Reaction: CO2 (MNXM13) + 2 a reduced two electron carrier (MNXM36) + hydrogen cyanide (MNXM727657) = glycine (MNXM29) + 2 Acceptor (MNXM8975)
Not balanced or not checked.
Compounds:
- CO2 (MNXM13; chebi:16526), CO2, charge 0, SMILES O=C=O
- a reduced two electron carrier (MNXM36; metacycM:Donor-H2), H4*, charge 0, SMILES [H][*]([H])([H])[H]
- hydrogen cyanide (MNXM727657; chebi:18407), CHN, charge 0, SMILES [H]C#N
- glycine (MNXM29; chebi:57305), C2H5NO2, charge 0, SMILES [NH3+]CC(=O)[O-]
- Acceptor (MNXM8975; keggC:C00028)
EC numbers: 1.4.99.5 (glycine dehydrogenase (cyanide-forming))

The same reaction in each source database:
- MetaCyc 1.4.99.5-RXN: glycine + 2 an oxidized electron carrier => hydrogen cyanide + CO2 + 2 a reduced two electron carrier
- ModelSEED rxn17241 (hydrogen cyanide synthase; 1.4.99.5-RXN.c; HCN synthase; glycine dehydrogenase (cyanide-forming); glycine:acceptor oxidoreductase (hydrogen-cyanide-forming)): Glycine + 2 Acceptor = CO2 + HCN + 2 Donor-H2
